MNXR195371: O16 antigen polymerase (periplasm)

Reaction: undecaprenyl diphosphate (MNXM1364680) + (O16 antigen)x2 undecaprenyl diphosphate (MNXM1371354) = 2 O16 antigen undecaprenyl diphosphate (MNXM1371990) + 2 H(+) (MNXM1)
Mass and charge balanced.
Compounds:
- undecaprenyl diphosphate (MNXM1364680; chebi:53042), C55H92O7P2, charge 0, SMILES CC(C)=CCCC(C)=CCCC(C)=CCCC(C)=CCCC(C)=CCCC(C)=CCCC(C)=CCCC(C)=CCCC(C)=CCCC(C)=CCCC(C)=CCOP(=O)(O)OP(=O)(O)O
- (O16 antigen)x2 undecaprenyl diphosphate (MNXM1371354; biggM:o16a2und), C123H200N2O57P2, charge -2, SMILES CC(=O)NC1C(OC2C(OCC3OC(OC4C(O)C(C)OC(OC5C(O)C(COC6OC(CO)C(O)C(O)C6O)OC(OP(=O)([O-])OP(=O)([O-])OCC=C(C)CCC=C(C)CCC=C(C)CCC=C(C)CCC=C(C)CCC=C(C)CCC=C(C)CCC=C(C)CCC=C(C)CCC=C(C)CCC=C(C)C)C5NC(C)=O)C4OC(C)=O)C(O)C(O)C3O)OC(C(O)CO)C2O)OC(COC2OC(CO)C(O)C(O)C2O)C(O)C1OC1OC(C)C(O)C(OC2OC(COC3OC(C(O)CO)C(O)C3O)C(O)C(O)C2O)C1OC(C)=O
- O16 antigen undecaprenyl diphosphate (MNXM1371990; biggM:o16aund), C89H145NO32P2, charge -2, SMILES CC(=O)NC1C(OP(=O)([O-])OP(=O)([O-])OCC=C(C)CCC=C(C)CCC=C(C)CCC=C(C)CCC=C(C)CCC=C(C)CCC=C(C)CCC=C(C)CCC=C(C)CCC=C(C)CCC=C(C)C)OC(COC2OC(CO)C(O)C(O)C2O)C(O)C1OC1OC(C)C(O)C(OC2OC(COC3OC(C(O)CO)C(O)C3O)C(O)C(O)C2O)C1OC(C)=O
- H(+) (MNXM1; mnx:PROTON), H, charge 1, SMILES [H+]

The same reaction in each source database:
- BiGG O16AP1pp (O16 antigen polymerase (periplasm)): H+ + (O16 antigen)x2 undecaprenyl diphosphate + Undecaprenyl diphosphate = 2 O16 antigen undecaprenyl diphosphate
